MNXR123965: magnesium hydrogenphosphate:proton symport

Reaction: PMF (MNXM01) [side 1] + magnesium hydrogenphosphate (MNXM168280) [side 1] = PMF (MNXM01) [side 2] + magnesium hydrogenphosphate (MNXM168280) [side 2]
Mass and charge balanced. Transport between compartments.
Compounds:
- PMF (MNXM01; mnx:PMF), H, charge 1, SMILES [H+]
- magnesium hydrogenphosphate (MNXM168280; metacycM:CPD-18499)

The same reaction in each source database:
- MetaCyc TRANS-RXN-277 (magnesium hydrogenphosphate:proton symport): magnesium hydrogenphosphate [outside] + H+ [outside] <=> magnesium hydrogenphosphate [inside] + H+ [inside]
